MNXR204106: reaction in the MetaNetX namespace

Reaction: acetyl-CoA (MNXM1104266) + L-homoserine (MNXM353) = Acetylhomoserine (MNXM1560551) + H(+) (MNXM1) + CoA (MNXM727276)
Mass and charge balanced.

The same reaction in each source database:
- VMH ACHOMm: Acetyl-CoA + L-homoserine => h + Coenzyme A + Acetylhomoserine
